NRAV (Homo sapiens): relations recorded in Comparative Toxicogenomics Database

NRAV is affected by aflatoxin B1 [PMID 27153756]; avobenzone [PMID 31016361]; benzo[a]pyrene [PMID 32234424]; cisplatin [PMID 27392435]; cylindrospermopsin [PMID 24921660]; doxorubicin [PMID 29803840]; entinostat [PMID 26272509]; leflunomide [PMID 28988120]; perfluorooctanoic acid [PMID 36326898]; valproic acid [PMID 28001369].